A compound

## Properties
  Formula: C6H4N4
  Exact mass: 132.0436
  Mol weight: 132.12

Name of this compound: Pteridine
KEGG compound C07581

## Cross-references
  CAS: 91-18-9
  PubChem: 9783
  ChEBI: 27601
  J-GLOBAL: J100.476J
